Abeta(trimer)-APOE complex
Homo sapiens, CORUM

The interaction between APOE and amyloid-beta (Abeta) plays a key role in AD pathogenesis. The APOE-Abeta interaction regulates Abeta aggregation and clearance and therefore directly influences the development of amyloid plaques, congophilic amyloid angiopathy and subsequent tau related pathology (PMID: 32027932). The apolipoprotein E4 (APOE4) gene is the most important genetic risk factor for sporadic Alzheimer's disease (AD). Analysis reveals APOE4 patients with AD have significantly higher oligomeric amyloid-beta burden and exacerbated synapse loss around plaques compared with APOE3 patients. APOE4 protein colocalizes with oligomeric amyloid-beta and enhances synaptic localization of oligomeric amyloid-beta. The levels of synaptic amyloid-beta monomers and SDS-stable dimers and trimers of amyloid-beta were 2- and 4-fold higher, respectively, in APOE4/APOE4 individuals with AD compared with AD patients with with APOE3/APOE3 genotype (PMID: 22637583). Since amyloid-beta was not specified from the authors, amyloid-beta precursor protein (APP) was used for annotation.

Synonyms: Abeta-APOE complex
Functions: amyloid-beta binding; apolipoprotein binding; protein trimerization
Disease: APOE4 and Abeta are involved in AD.
Drugs: Aducanumab reduced brain amyloid-beta plaques in a time- and dose-dependent manner and a slowed decline in cognition in the high-dose treated group. It has been the first drug targeting the AD pathologic hallmark and has effectively reduced the clinical progression of the disease, however, was only effective in the mild or early stages of AD (PMID: 36775284). Lecanemab (Leqembi) did not slow cognitive decline in APOE4 carriers; rather, it enhanced the decline in study participants with 2 APOE4 genes (PMID: 37676096).
Cell line: brains from human subjects with AD diagnosis or no cognitive deficits
Purification: far western blotting; fluorescence technology; western blot
Reference: PMID 22637583

Subunits (2):
- APP (amyloid beta precursor protein): Amyloid-beta precursor protein; 3 copies
- APOE (apolipoprotein E): Apolipoprotein E
